(R)-2-Haloacid (cpd14489) in ModelSEED biochemistry

formula C2H2O2R2, charge 0, mass 60.0; SMILES *C(*)C(=O)O

KEGG C15564

Consumed in:
- H2O + (R)-2-Haloacid <=> H+ + Halide + (S)-2-Hydroxyacid (rxn07231, EC 3.8.1.10, 3.8.1.9)
- H2O + (R)-2-Haloacid <=> H+ + Halide + (R)-2-Hydroxyacid (rxn07233, EC 3.8.1.11)
- H2O + (R)-2-Haloacid <=> HX + (S)-2-Hydroxyacid (rxn14116)
- H2O + (R)-2-Haloacid <=> HX + (R)-2-Hydroxyacid (rxn14240)